A lipid-related gene of Arabidopsis thaliana (LIPID MAPS Proteome Database).

EC Number: 1.8.3.6
Catalytic Activity: S-(2E,6E)-farnesyl-L-cysteine + O(2) + H(2)O = (2E,6E)-farnesal + L-cysteine + H(2)O(2). {ECO:0000269 PubMed:17425716}.
Cofactor: Name=FAD; Xref=ChEBI:CHEBI:57692; Evidence={ECO:0000250};
Function: Involved in the degradation of prenylcysteine. Cleaves specifically the thioether bond of S-farnesyl-L-cysteine and has no activity with S-geranylgeranyl-L-cysteine. Recognizes also N- acetyl-farnesylcysteine and may have a role in deprenylation of farnesylated proteins. {ECO:0000269 PubMed:17425716}.
Similarity: Belongs to the prenylcysteine oxidase family. {ECO:0000305}.
Subcellular Location: Lysosome {ECO:0000250}.
Tissue Specificity: Expressed in seedilings, flowers, stems, leaves and roots. {ECO:0000269 PubMed:17425716}.
KEGG pathways: Terpenoid backbone biosynthesis
BioCyc pathways: farnesylcysteine salvage pathway
GO function: prenylcysteine oxidase activity (IDA)
GO process: abscisic acid-activated signaling pathway (IMP); farnesyl diphosphate metabolic process (IDA); prenylated protein catabolic process (IDA); prenylcysteine catabolic process (IEA)
GO component: lysosome (IEA); vacuolar membrane (IDA); vacuole (IDA)
Domains: Prenylcysteine lyase; Prenylcysteine oxidase

The entry described above is FCLY, farnesylcysteine lyase (Arabidopsis thaliana).